A KEGG ortholog group

Functional classification
- KEGG Orthology (KO) > Brite Hierarchies > Protein families: metabolism > Peptidases and inhibitors
- Enzymes > 3. Hydrolases > 3.4  Acting on peptide bonds (peptidases) > 3.4.19  Omega peptidases > 3.4.19.1  this ortholog
- Peptidases and inhibitors > Serine peptidases > Family S9: prolyl oligopeptidase family

This ortholog is acylaminoacyl-peptidase.
KEGG ortholog K01303
Symbol: APEH
EC: 3.4.19.1

Genes in model organisms
- Homo sapiens (human): APEH
- Mus musculus (house mouse): Apeh
- Caenorhabditis elegans (nematode): dpf-5
- Arabidopsis thaliana (thale cress): AARE
- Rattus norvegicus (rat): Apeh
- Danio rerio (zebrafish): apeh1, 141375945, apeh2
- Oryza sativa japonica (Japanese rice): AARE1, AARE2

References
- Jones WM et al. Genetic relationship between acylpeptide hydrolase and acylase, two hydrolytic enzymes with similar binding but different catalytic specificities. Proc Natl Acad Sci U S A 88:2194-8 (1991) PMID:2006156
